# Solute carrier family 2, facilitated glucose transporter member 10 (gene SLC2A10, UniProt O95528, HMDBP11760, locus 20q13.1); also called Glucose transporter type 10, GLUT-10

Organism: Homo sapiens
Specific function: Facilitative glucose transporter.

## Gene Ontology
Biological process: glucose transport
Cellular component: integral to membrane; plasma membrane; endomembrane system; perinuclear region of cytoplasm
Molecular function: sugar:hydrogen symporter activity